Reaction: alpha-D-glucose (MNXM1105027) = D-maltose (MNXM1106000)
Not balanced or not checked.
Compounds:
- alpha-D-glucose (MNXM1105027; chebi:17925), C6H12O6, charge 0, SMILES OC[C@H]1O[C@H](O)[C@H](O)[C@@H](O)[C@@H]1O
- D-maltose (MNXM1106000; chebi:17306), C12H22O11, charge 0, SMILES OC[C@H]1O[C@H](O[C@H]2[C@H](O)[C@@H](O)C(O)O[C@@H]2CO)[C@H](O)[C@@H](O)[C@@H]1O

The same reaction in each source database:
- ModelSEED: Maltose = alpha-D-Glucose

Names: 4-alpha-glucosyltransferase; RXN-12193.c; 4-alpha-glucanotransferase
EC numbers: 2.4.1.25 (4-alpha-glucanotransferase)
Source identifiers: ModelSEED rxn22517
MetaNetX MNXR176306
